# DC
Organism: Homo sapiens
Source: CellTypist, cell type

Members (34):
1. ANKRD34B, AXL, BATF3, CADM1, CAP2, CCL19, CCR7, CD1C, CLEC10A, CLEC9A, CMA1, CTAG2, EBI3, ENTHD1, FCER1A, FCGR2C, FCN1, FOXH1, GPX1, HLA-DQB1, HLA-DRB5, IL17A, IL22RA2, JAML, KIAA0087, KLF4, PRDM16, RGS1, RPL41, S100A9, SCT, SYCP1, TRBV10-2, TRBV11-3